# ARHGAP1
Organism: Homo sapiens
Identifier: Q07960
Protein name: Rho GTPase-activating protein 1

Regulation collected from pathway and interaction resources:
VAV2 (Guanine nucleotide exchange factor VAV2) activates ARHGAP1 [CA1, Cui2007, Wang; PMID 8994827, 9032261, 9822605]
SRC (Proto-oncogene tyrosine-protein kinase Src) acts on ARHGAP1 [HPRD, PhosphoPoint, SPIKE; PMID 8253717, 16189514]
ARHGAP32 (Rho GTPase-activating protein 32) inhibits ARHGAP1 [CA1, Cui2007, Wang; PMID 12446789]
ARHGEF1 (Rho guanine nucleotide exchange factor 1) activates ARHGAP1 [CA1, Cui2007, Wang; PMID 8810315]
ARHGEF12 (Rho guanine nucleotide exchange factor 12) activates ARHGAP1 [CA1, Cui2007, Wang; PMID 11373293]
ARHGEF2 (Rho guanine nucleotide exchange factor 2) activates ARHGAP1 [CA1, Cui2007, Wang; PMID 9857026]
ARHGEF7 (Rho guanine nucleotide exchange factor 7) activates ARHGAP1 [CA1, Cui2007, Wang; PMID 9659915]
Signalling regulators without a cited paper, each activates ARHGAP1: DLC1 [Wang]
Binding partners, no direction known: ARHGAP1 [HINT, HPRD; PMID 10954711, 11741952]; PRKCA [CA1, Cui2007, Wang; PMID 11284700]; RASA1 [HPRD, SPIKE; PMID 9034330, 16189514]; RHOC [HINT, HPRD, SPIKE; PMID 35271311, 16189514]; WAS [HPRD, SPIKE; PMID 8805223, 16189514]

Intercellular roles and location: intracellular, transmembrane